RHEA:50360: (R)-mandelonitrile oxidase

Enzyme classification: EC 1.1.3.49, (R)-mandelonitrile oxidase
Equation: (R)-mandelonitrile + O2 = benzoyl cyanide + H2O2
Left side:
- (R)-mandelonitrile: CHEBI:18450; formula C8H7NO, charge 0; SMILES N#C[C@H](O)c1ccccc1
- O2 [dioxygen]: CHEBI:15379; formula O2, charge 0; SMILES O=O
Right side:
- benzoyl cyanide: CHEBI:51853; formula C8H5NO, charge 0; SMILES N#CC(=O)c1ccccc1
- H2O2 [hydrogen peroxide]: CHEBI:16240; formula H2O2, charge 0; SMILES OO
Reaction SMILES (left to right): N#C[C@H](O)C1=CC=CC=C1.O=O>>N#CC(=O)C1=CC=CC=C1.[H]OO[H]
Status: approved, chemically balanced.
Cross-references: MetaCyc RXN-17966; KEGG R11380

Literature: PMID:27265180
